SynGO synapse annotation of Eps15
GO-CAM causal activity model. Organism: Rattus norvegicus.
Rationale: Fig.1: "Synaptic localization of Eps15" - "Eps15 immunosignals were detected throughout the neuron but formed intense clusters along the dendrites, partially colocalizing with the postsynaptic density scaffolding molecule PSD-95 (Fig. 1A). Similarly, most of the Eps15 clusters appeared to codistribute with GluA1 along the dendrites (Fig. 1B), indicating a synaptic localization of Eps15. To further examine the relative protein distribution of Eps15 at synapses, we prepared synaptosomes from both adult rat brain lysate and cultured rat cortical cell lysates. Western blotting demonstrated a strong enrichment of Eps15 in synaptosomal preparations compared with cell lysates (Fig. 1, C and D)". Experimental description: - "Synaptic localization of Eps15. A and B, double staining in cultured rat hippocampal neurons indicates partial colocalization of either Eps15 (red) and PSD-95 (green)"
Gene products: Eps15

Annotated activities:
1. activity of Eps15 [PMID 25023288]
   occurs in: synapse (part of glutamatergic synapse (part of hippocampal formation)) [PMID 25023288]